KCNA1 (Homo sapiens): relations recorded in PhosphoSitePlus

KCNA1 has its phosphorylation controlled by PRKACA [PMID 23774215].